S-(2-aminoethyl)-homocysteine + acetyl-CoA = S-(2-acetamidoethyl)-homocysteine + CoA + H(+)
Rhea reaction RHEA:64812

Left side:
- S-(2-aminoethyl)-homocysteine [S-(2-aminoethyl)-homocysteine(1+)]: CHEBI:156135; formula C6H15N2O2S, charge 1; SMILES [NH3+]CCSCCC([NH3+])C(=O)[O-]
- acetyl-CoA [acetyl-CoA(4−)]: CHEBI:57288; formula C23H34N7O17P3S, charge -4; SMILES CC(=O)SCCNC(=O)CCNC(=O)[C@H](O)C(C)(C)COP(=O)([O-])OP(=O)([O-])OC[C@H]1O[C@@H](n2cnc3c(N)ncnc32)[C@H](O)[C@@H]1OP(=O)([O-])[O-]
Right side:
- S-(2-acetamidoethyl)-homocysteine [S-(2-acetamidoethyl)-homocysteine zwitterion]: CHEBI:156136; formula C8H16N2O3S, charge 0; SMILES CC(=O)NCCSCCC([NH3+])C(=O)[O-]
- CoA [coenzyme A(4−)]: CHEBI:57287; formula C21H32N7O16P3S, charge -4; SMILES CC(C)(COP(=O)([O-])OP(=O)([O-])OC[C@H]1O[C@@H](n2cnc3c(N)ncnc32)[C@H](O)[C@@H]1OP(=O)([O-])[O-])[C@@H](O)C(=O)NCCC(=O)NCCS
- H(+) [hydron]: CHEBI:15378; formula H, charge 1; SMILES [H+]
Reaction SMILES (left to right): [NH3+]CCSCCC([NH3+])C(=O)[O-].CC(=O)SCCNC(=O)CCNC(=O)[C@H](O)C(C)(C)COP(=O)([O-])OP(=O)([O-])OC[C@H]1O[C@@H](N2C=NC3=C2N=CN=C3N)[C@H](O)[C@@H]1OP(=O)([O-])[O-]>>CC(=O)NCCSCCC([NH3+])C(=O)[O-].CC(C)(COP(=O)([O-])OP(=O)([O-])OC[C@H]1O[C@@H](N2C=NC3=C2N=CN=C3N)[C@H](O)[C@@H]1OP(=O)([O-])[O-])[C@@H](O)C(=O)NCCC(=O)NCCS.[H+]
Status: approved, chemically balanced.

Enzymes curated in Swiss-Prot (1 proteins, 1 organisms):
- Caenorhabditis elegans: D2023.4, Thialysine N-epsilon-acetyltransferase (O17731; physiological direction left-to-right; experimental; PMID:15283700)

Literature: PMID:15283700
